# RIOK2
Organism: Homo sapiens

Complexes listed under this subunit:
1. RIOK2 x4 [PDB; PDB:9f81, PDB:6fdm, PDB:6fdn, PDB:7vbt, PDB:6hk6, PDB:6fdo]